Kinetic measurements of one enzymatic reaction
Homo sapiens: deoxycytidine kinase (EC 2.7.1.74), DCK (P27707). Source: Structure of human dCK suggests strategies to improve anticancer and antiviral therapy (PMID 12808445).
  forward direction; rate law Random Bi Bi; recombinant; pH 7.5, 37 °C; concentration(ATP) 0.001 M, kcat/Km(Gemcitabine) 1.68e+04 M^-1 s^-1, concentration(Gemcitabine) 1e-05 to 0.001 M, concentration(unknown compound) 4e-07 M, Km(Gemcitabine) 2.2e-05 M, kcat 0.37 s^-1
  forward direction; concentration(ATP) 0.001 M, Km(Gemcitabine) 5e-05 M, concentration(Enzyme) 4e-07 M, kcat/Km(Gemcitabine) 7.04e+04 M^-1 s^-1, concentration(Gemcitabine) 1e-05 to 0.001 M, kcat 3.52 s^-1
Staphylococcus aureus: deoxyadenosine kinase (EC 2.7.1.76), dak (Q0H0H0). Source: Deoxyribonucleoside kinases activate nucleoside antibiotics in severely pathogenic bacteria (PMID 17526755).
  forward direction; rate law Michaelis-Menten; recombinant; pH 8; kcat/Km(Gemcitabine monophosphate) 981 M^-1 s^-1, concentration(ATP) 0.0025 M, kcat 0.19 s^-1, Km(Gemcitabine monophosphate) 0.000192 ± 1.8e-05 M, Vmax 7.167e-06 ± 6.667e-07 mol s^-1 g^-1, concentration(Gemcitabine monophosphate) 0 to 0.0008 M

Reaction: ATP + Gemcitabine <-> ADP + Gemcitabine monophosphate (SABIO-RK)